phosphomannopentaose sulfate
Homo sapiens, Comparative Toxicogenomics Database, MeSH C120158

Phosphomannopentaose sulfate analog binds to protein:
- FGF1, FGF2, VEGFA (PMID 16366604)

Phosphomannopentaose sulfate binds to protein:
- FGF1, FGF2, VEGFA (PMID 16366604)

Phosphomannopentaose sulfate analog results in decreased activity of protein:
- HPSE (PMID 16366604)

Phosphomannopentaose sulfate results in decreased activity of protein:
- HPSE (PMID 16366604)

Interactions in context:
- phosphomannopentaose sulfate inhibits the reaction [cobaltous chloride results in increased activity of HPSE protein] (PMID 22956610)
- [phosphomannopentaose sulfate results in decreased activity of HPSE protein] which affects the abundance of Heparitin Sulfate (PMID 17121850)
- phosphomannopentaose sulfate inhibits the reaction [cobaltous chloride results in increased expression of VEGFA mRNA] (PMID 22956610)
- phosphomannopentaose sulfate inhibits the reaction [cobaltous chloride results in increased expression of VEGFA protein] (PMID 22956610)

Effects on cell and tissue processes:
- HPSE protein inhibits the reaction [phosphomannopentaose sulfate results in increased cell population proliferation], in Pancreas, Cell Line, Tumor (PMID 17121850)
- phosphomannopentaose sulfate results in increased cell population proliferation, in Pancreas, Cell Line, Tumor (PMID 17121850)
